Organism: Homo sapiens

Regulation collected from pathway and interaction resources:
GATA3 (Trans-acting T-cell-specific transcription factor GATA-3) induces transcription of [this gene product] [ExTRI, PAZAR, TRRUST, DoRothEA confidence A; PMID 23874392]
Small molecules without a cited paper, each acts on [this gene product]: 30323, 31703 [CancerDrugsDB]

Intercellular roles and location: cell surface, intracellular, plasma membrane, plasma membrane transmembrane, receptor, transmembrane, transporter

Target: SLCO4C1
Identifier: Q6ZQN7
Protein name: Solute carrier organic anion transporter family member 4C1